Mechanistic network of the pleiotropic regulatory effects of the vitamin D/VDR signaling pathway in the pathophysiological microenvironment of DFUs (by Figdraw)
The Multi-Dimensional Role of Vitamin D in the Pathophysiology and Treatment of Diabetic Foot Ulcers: From Molecular Mechanisms to Clinical Translation. Weiwei Tang, et al. Int J Mol Sci. 2025 Jun;26(12). PMC12192670, F2

Mechanistic network of the pleiotropic regulatory effects of the vitamin D/VDR signaling pathway in the pathophysiological microenvironment of DFUs (by Figdraw). The complex microenvironment of diabetic foot ulcers (DFUs), characterized by hyperglycemia, ischemia/hypoxia, chronic inflammation, oxidative stress, and bacterial infection, frequently results in the downregulated expression or dysfunction of the vitamin D receptor (VDR). This impairment undermines the physiological effects of vitamin D. Activation of the vitamin D/VDR signaling pathway may exert beneficial influences on DFUs through the following mechanisms: (1) Immunomodulation: It inhibits macrophage polarization towards the pro-inflammatory M1 phenotype while promoting the anti-inflammatory M2 phenotype. Consequently, this reduces the secretion of pro-inflammatory cytokines (e.g., TNF-α and IL-6) and enhances the expression of antimicrobial peptides (AMPs, e.g., CAMP/LL-37) by keratinocytes and other cell types, thereby attenuating inflammation and strengthening antimicrobial defense. (2) Angiogenesis and Ischemic Repair: Activated vitamin D promotes neovascularization and improves tissue perfusion by stabilizing hypoxia-inducible factor-1α (HIF-1α), upregulating vascular endothelial growth factor (VEGF) and its receptor (VEGFR2), and enhancing the proliferation, migration, and survival of endothelial progenitor cells (EPCs). (3) Neuroprotection: Activated vitamin D increases the expression of neurotrophic factors (e.g., NGF and BDNF), promotes axonal regeneration, and potentially alleviates neuropathy progression and pain by modulating transient receptor potential vanilloid 1 (TRPV1) activity while suppressing neuroinflammation and oxidative stress

Possible Homo sapiens genes, matched automatically to the figure's text: VDR, TRPV1, NGF, BDNF
